Does acute and persistent metabolic dysregulation in COVID-19 point to novel biomarkers and future therapeutic strategies?
Does acute and persistent metabolic dysregulation in COVID-19 point to novel biomarkers and future therapeutic strategies?. Emily M. Hartsell, et al. Eur Respir J. 2022 Feb;59(2):2102417. PMC8542864, F1

Metabolomics changes due to SAR-CoV-2 are predictors of patient acute and long-term outcomes and reflect a bioenergetic crisis likely due to viral hijacking of the mitochondria. a) Metabolomics changes found due to SARS-CoV-2 infections commonly lead to disruption of the kynurenine pathway, TCA cycle and the urea cycle. It is unknown if arginine is converted to citrulline and NO; however, due to the increase in ornithine and creatine, Jia et al. [] speculate that the urea cycle metabolises arginine instead of the NO producing pathway. b) SARS-CoV-2 is internalised into the cell via the angiotensin converting enzyme 2 (ACE2) receptor. Many viral proteins, including ORF7a and ORF9b locate within the mitochondria. These proteins can inhibit RIG1-MAVS (retinoic acid-inducible gene I-mitochondrial antiviral signalling protein)-dependent interferon signalling, enhance viral replication and disrupt mitochondrial function. This can ultimately lead to cell death via apoptosis, necrosis or pyroptosis, the release of proinflammatory cytokines as well as mitochondrial DAMPs (damage-associated molecular patterns) and ultimately cause multiple organ dysfunction syndrome (MODS). Jia et al. []also demonstrate that many of the predictive metabolites altered due to SARS-CoV-2 strongly correlate with proinflammatory cytokines. TNF: tumour necrosis factor; NEMO: nuclear factor κB essential modulator.
